Reaction: O-(S-3R-hydroxyhexadecanoylpantetheine-4'-phosphoryl)-L-serine residue = trans-Hexadec-2-enoyl-[acp] + H2O
Not balanced or not checked.
Compounds:
- O-(S-3R-hydroxyhexadecanoylpantetheine-4'-phosphoryl)-L-serine residue (MNXM12847; chebi:78480), C30H55N3O10PS*2, charge -1, SMILES [*]N[C@@H](COP(=O)([O-])OCC(C)(C)[C@@H](O)C(=O)NCCC(=O)NCCSC(=O)C[C@H](O)CCCCCCCCCCCCC)C([*])=O
- trans-Hexadec-2-enoyl-[acp] (MNXM728711; chebi:10729), C16H29OS*, charge 0, SMILES [*]SC(=O)/C=C/CCCCCCCCCCCCC
- H2O (WATER; mnx:WATER), H2O, charge 0, SMILES [H]O[H]

The same reaction in each source database:
- ModelSEED: R-3-Hydroxypalmitoyl-ACPs = H2O + H+ + (2E)-Hexadecenoyl-[acp]

Names: (3R)-3-hydroxypalmitoyl-[acyl-carrier-protein] hydro-lyase (hexadec-2-enoyl-[acyl-carrier protein]-forming); (3R)-3-hydroxypalmitoyl-[acyl-carrier protein] hydro-lyase (hexadec-2-enoyl-[acyl-carrier protein]-forming); (3R)-3-hydroxypalmitoyl-[acyl-carrier-protein] hydro-lyase; 3-hydroxypalmitoyl-[acyl-carrier-protein] dehydratase; 4.2.1.61-RXN.c; D-3-hydroxypalmitoyl-[acyl-carrier-protein] dehydratase; beta-hydroxypalmitoyl thioester dehydratase; beta-hydroxypalmitoyl-acyl carrier protein dehydrase; beta-hydroxypalmityl-ACP dehydrase
EC numbers: 4.2.1.61 (Transferred entry: 4.2.1.59)
Source identifiers: ModelSEED rxn18937
MetaNetX MNXR175212
